Pyrrolidines
Cavia porcellus, Comparative Toxicogenomics Database, MeSH D011759

Interactions in context:
- Pyrrolidines analog binds to and results in increased activity of CHRM2 protein (PMID 16539379)
